Organism: Mammalia
Source: CORUM 5.0

Subunits:
1. ESR1
2. Rbm39

Complex: ESR1-Rbm39 complex